Reactions of EC class 1.11.1 outside named pathways (BKMS-react)

1. NADH + H+ + a quinone = NAD+ + a hydroquinone
   enzyme: NADH peroxidase (EC 1.11.1.1)
   note: natural substrates
   ids: KEGG R07358; MetaCyc RXN0-6722,RXN0-7386_WOP; SABIO-RK 8635; BRENDA BR36985_WOP,BS259446
2. 2 iodide + H2O2 + 2 H+ = diiodine + 2 H2O
   enzyme: iodide peroxidase (EC 1.11.1.8)
   note: thyroid peroxidase, TPO   multi-step reaction on thyroglobulin [KO:K10809] (see R02810+R08520+R08521+R08522+R08523); natural substrates, multi-step reaction
   ids: KEGG R02810; MetaCyc IODIDE-PEROXIDASE-RXN; BRENDA BR40492
3. palmitate + 2 H2O2 = pentadecanal + CO2 + 3 H2O
   enzyme: fatty-acid peroxidase (EC 1.11.1.3)
   note: natural substrates
   ids: KEGG R01703; MetaCyc FATTY-ACID-PEROXIDASE-RXN; BRENDA BR40495
4. Reactive Blue 5 + 2 H2O2 = phthalate + 2,2'-disulfonyl azobenzene + 3-[(4-amino-6-chloro-1,3,5-triazin-2-yl)amino]benzenesulfonate + 2 H2O
   enzyme: dye decolorizing peroxidase (EC 1.11.1.19)
   note: natural substrates
   ids: MetaCyc RXN-11813; SABIO-RK 14371; BRENDA BR49402
5. Cl- + H2O2 + H+ = HClO + H2O
   enzyme: peroxidase (EC 1.11.1.7); chloride peroxidase (vanadium-containing) (EC 1.11.1.B2)
   note: This is a partial reaction of |FRAME: CHLORIDE-PEROXIDASE-RXN "EC 1.11.1.10, chloride peroxygenase"|.; natural substrates
   ids: MetaCyc RXN-11818; BRENDA BR49413
6. 1-(3,4-dimethoxyphenyl)-2-(2-methoxyphenoxy)propane-1,3-diol + H2O2 = 3,4-dimethoxybenzaldehyde + 2-methoxyphenol + glycolaldehyde + H2O
   enzyme: lignin peroxidase (EC 1.11.1.14)
   note: natural substrates
   ids: MetaCyc RXN-17138; BRENDA BR51564
7. 1-(4-hydroxy-3-methoxyphenyl)-2-(2-methoxyphenoxy)propane-1,3-diol + H2O2 = 4-hydroxy-3-methoxybenzaldehyde + 2-methoxyphenol + glycolaldehyde + H2O
   enzyme: lignin peroxidase (EC 1.11.1.14); versatile peroxidase (EC 1.11.1.16)
   note: natural substrates
   ids: MetaCyc RXN-17139; BRENDA BR51565
8. NADH + ROOH + H+ = NAD+ + H2O + ROH
   enzyme: NADH-dependent peroxiredoxin (EC 1.11.1.26)
   note: natural substrates
   ids: MetaCyc R4-RXN; BRENDA BR53021
9. 2 glutathione + ROOH = glutathione disulfide + H2O + ROH
   enzyme: glutathione-dependent peroxiredoxin (EC 1.11.1.27); glutathione peroxidase (EC 1.11.1.9)
   note: natural substrates
   ids: MetaCyc RXN-20693; BRENDA BR53022
10. indole + H2O2 = 2-oxindole + H2O
   enzyme: chloride peroxidase (EC 1.11.1.10)
   note: natural substrates
   ids: MetaCyc RXN-16823; BRENDA BS231260
11. 2,6-dimethoxyphenol + dioxygen = 3,3,5,5'-tetramethoxydiphenoquinone + H2O
   enzyme: manganese peroxidase (EC 1.11.1.13); lignin peroxidase (EC 1.11.1.14); versatile peroxidase (EC 1.11.1.16); dye decolorizing peroxidase (EC 1.11.1.19)
   note: natural substrates
   ids: MetaCyc RXN-17944; SABIO-RK 14811,15771; BRENDA BS260326,BS387106
12. Methanol + Hydrogen peroxide <=> Formaldehyde + 2 H2O
   enzyme: catalase-peroxidase (EC 1.11.1.21); catalase (EC 1.11.1.6); peroxidase (EC 1.11.1.7)
   note: natural substrates
   ids: KEGG R00602; MetaCyc RXN-14189; BRENDA BS373379
13. reduced reactive black 5 + hydrogen peroxide = oxidized reactive black 5 + H2O
   enzyme: manganese peroxidase (EC 1.11.1.13); lignin peroxidase (EC 1.11.1.14); versatile peroxidase (EC 1.11.1.16); dye decolorizing peroxidase (EC 1.11.1.19)
   note: natural substrates
   ids: KEGG R07612; MetaCyc RXN-8666; SABIO-RK 14209; BRENDA BS382712
14. RH + chloride + H2O2 = RCl + 2 H2O
   enzyme: chloride peroxidase (EC 1.11.1.10); chloride peroxidase (vanadium-containing) (EC 1.11.1.B2)
   note: natural substrates
   ids: KEGG R00052; BRENDA BR33711
15. 2 (3,4-dimethoxyphenyl)methanol + H2O2 = 2 (3,4-dimethoxyphenyl)methanol radical + 2 H2O
   enzyme: lignin peroxidase (EC 1.11.1.14)
   note: natural substrates
   ids: MetaCyc RXN-17136; BRENDA BR36999
16. 2 ferrocytochrome c + H2O2 + 2 H+ = 2 ferricytochrome c + 2 H2O
   enzyme: cytochrome-c peroxidase (EC 1.11.1.5)
   note: natural substrates
   ids: KEGG R00017; SABIO-RK 372; BRENDA BR37000
17. donor + H2O2 = oxidized donor + 2 H2O
   enzyme: catalase-peroxidase (EC 1.11.1.21); peroxidase (EC 1.11.1.7)
   note: natural substrates, generic
   ids: KEGG R03532; MetaCyc RXN-8667; BRENDA BR40493
18. RH + HBr + H2O2 = RBr + 2 H2O
   enzyme: bromide peroxidase (EC 1.11.1.18); chloride peroxidase (vanadium-containing) (EC 1.11.1.B2); iodide peroxidase (vanadium-containing) (EC 1.11.1.B6); bromide peroxidase (heme-containing) (EC 1.11.1.B7); bromide peroxidase (metal-containing) (EC 1.11.1.B8)
   note: natural substrates
   ids: BRENDA BR48839
19. thioredoxin + ROOH = thioredoxin disulfide + H2O + ROH
   enzyme: thioredoxin-dependent peroxiredoxin (EC 1.11.1.24); glutaredoxin-dependent peroxiredoxin (EC 1.11.1.25)
   note: This reaction describes the activity of |FRAME: EC-1.11.1.24| that belong to the |FRAME: 2-Cys-Peroxiredoxins "2-Cys peroxiredoxin"| subgroup on |FRAME: Alkyl-Hydro-Peroxides|.; This reaction describes the activity of |FRAME: EC-1.11.1.24| that belong to the |FRAME: 1-Cys-Peroxiredoxins "1-Cys peroxiredoxin"| subgroup on |FRAME: Alkyl-Hydro-Peroxides|.; natural substrates, generic
   ids: MetaCyc 1.11.1.15-RXN,RXN-22617; BRENDA BR53019
20. [Protein]-N6-[(R)-dihydrolipoyl]-L-lysine + ROOH <=> Protein N6-(lipoyl)lysine + H2O + ROH
   enzyme: lipoyl-dependent peroxiredoxin (EC 1.11.1.28)
   note: natural substrates, protein
   ids: MetaCyc RXN-20690
21. tert-butyl hydroperoxide + 2 GSH = tert-butyl alcohol + GSSG + H2O
   enzyme: phospholipid-hydroperoxide glutathione peroxidase (EC 1.11.1.12); glutathione-dependent peroxiredoxin (EC 1.11.1.27); glutathione peroxidase (EC 1.11.1.9)
   note: natural substrates
   ids: SABIO-RK 10590; BRENDA BS261209
22. cumene hydroperoxide + 2 GSH = cumene hydroxide + GSSG + H2O
   enzyme: glutathione-dependent peroxiredoxin (EC 1.11.1.27); glutathione peroxidase (EC 1.11.1.9)
   note: natural substrates
   ids: SABIO-RK 10575; BRENDA BS368753
23. 1,2-Bis(3,4-dimethoxyphenyl)propane-1,3-diol + Hydrogen peroxide <=> Veratraldehyde + 1-(3,4-Dimethoxyphenyl)ethane-1,2-diol + H2O
   enzyme: lignin peroxidase (EC 1.11.1.14)
   note: natural substrates
   ids: KEGG R04461
24. [Thyroglobulin]-L-tyrosine + Iodine <=> [Thyroglobulin]-3-iodo-L-tyrosine + Hydroiodic acid
   enzyme: iodide peroxidase (EC 1.11.1.8)
   note: thyroid peroxidase, TPO   following after R02810   subsequently R08521 or R08522; natural substrates, protein
   ids: KEGG R08520
25. [Thyroglobulin]-3-iodo-L-tyrosine + Iodine <=> [Thyroglobulin]-3,5-diiodo-L-tyrosine + Hydroiodic acid
   enzyme: iodide peroxidase (EC 1.11.1.8)
   note: thyroid peroxidase, TPO   following after R02810 and R08520   subsequently R08522 or R08523; natural substrates, protein
   ids: KEGG R08521
26. Glutaredoxin + ROOH <=> Glutaredoxin disulfide + H2O + ROH
   enzyme: glutaredoxin-dependent peroxiredoxin (EC 1.11.1.25)
   note: natural substrates
   ids: 
27. Enzyme N6-(dihydrolipoyl)lysine + ROOH <=> Enzyme N6-(lipoyl)lysine + H2O + ROH
   enzyme: lipoyl-dependent peroxiredoxin (EC 1.11.1.28)
   note: natural substrates
   ids: 
28. organic molecule + chloride + hydrogen peroxide + H+ = organochlorine compound + H2O
   enzyme: chloride peroxidase (EC 1.11.1.10)
   note: natural substrates
   ids: MetaCyc CHLORIDE-PEROXIDASE-RXN
29. hydrogen peroxide + reduced c-type cytochrome + H+ = H2O + oxidized c-type cytochrome
   enzyme: cytochrome-c peroxidase (EC 1.11.1.5)
   note: natural substrates, generic, protein
   ids: MetaCyc CYTOCHROME-C-PEROXIDASE-RXN
30. phenolic donor + hydrogen peroxide = phenoxyl radical of a phenolic donor + H2O
   enzyme: peroxidase (EC 1.11.1.7)
   note: natural substrates, generic
   ids: MetaCyc PEROXID-RXN
31. organic molecule + hydrogen bromide + hydrogen peroxide = organobromine compound + H2O
   enzyme: bromide peroxidase (EC 1.11.1.18)
   note: natural substrates
   ids: MetaCyc RXN-11329
32. organic molecule + iodide + hydrogen peroxide + H+ = iodo organic compound + H2O
   enzyme:  (EC 1.11.1)
   note: natural substrates
   ids: MetaCyc RXN-11337
33. 2,2'-azino-bis-(3-ethylbenzothiazoline-6-sulfonate) + hydrogen peroxide + H+ = 2,2'-azino-bis-(3-ethylbenzothiazoline-6-sulfonate) radical cation + H2O
   enzyme:  (EC 1.11.1)
   note: The long-lived radical cation produced in this reaction is used in spectrophotometric assays to assess peroxidase activity |CITS: [1191252][10725542]|.; natural substrates
   ids: MetaCyc RXN-12364
34. hydroperoxy fatty acid + NADPH + H+ = hydroxylated fatty acid + H2O + NADP+
   enzyme: hydroperoxy fatty acid reductase (EC 1.11.1.22)
   note: natural substrates
   ids: MetaCyc RXN-13944
35. 13(S)-HOTrE(alpha) + H2O + NADP+ = 13(S)-HpOTre + NADPH + H+
   enzyme:  (EC 1.11.1)
   note: natural substrates
   ids: MetaCyc RXN-13945
36. Mn2+ + hydrogen peroxide + dioxygen + H2O = MnIVO2 + H+
   enzyme:  (EC 1.11.1.M1)
   note: natural substrates
   ids: MetaCyc RXN-18155
37. hispidin + hydrogen peroxide = 3,14'-bihispidinyl + H2O
   enzyme: peroxidase (EC 1.11.1.7)
   note: natural substrates
   ids: MetaCyc RXN-19129
38. menadiol + hydrogen peroxide = menadione + H2O
   enzyme:  (EC 1.11.1)
   note: natural substrates
   ids: MetaCyc RXN-19776
39. 6-decylubiquinol + hydrogen peroxide = 6-decylubiquinone + H2O
   enzyme:  (EC 1.11.1)
   note: natural substrates
   ids: MetaCyc RXN-19777
40. reduced glutaredoxin + organic hydroperoxide = oxidized glutaredoxin + H2O + alcohol
   enzyme: glutaredoxin-dependent peroxiredoxin (EC 1.11.1.25)
   note: natural substrates, generic
   ids: MetaCyc RXN-20687
41. [mycoredoxin]-dithiol + organic hydroperoxide = [mycoredoxin] with an intramolecular disulfide bond + H2O + alcohol
   enzyme: mycoredoxin-dependent peroxiredoxin (EC 1.11.1.29)
   note: natural substrates
   ids: MetaCyc RXN-20699
42. indoxyl sulfate + hydrogen bromide + hydrogen peroxide = 6-bromoindoxyl sulfate + H2O
   enzyme: bromide peroxidase (EC 1.11.1.18)
   note: natural substrates
   ids: MetaCyc RXN-22342
43. (7S,17S)-HHpDHA + glutathione = resolvin D5 + H2O + glutathione disulfide
   enzyme: phospholipid-hydroperoxide glutathione peroxidase (EC 1.11.1.12)
   note: This is a hypothetical reaction |CITS: [32404334]|.; natural substrates
   ids: MetaCyc RXN-23028
44. a [lipoyl-carrier protein]-N6-[(R)-dihydrolipoyl]-L-lysine + ROOH = a [lipoyl-carrier protein]-N6-lipoyl-L-lysine + H2O + ROH
   enzyme: lipoyl-dependent peroxiredoxin (EC 1.11.1.28)
   note: natural substrates, generic, protein
   ids: BRENDA BR53023
45. mycoredoxin + ROOH = mycoredoxin disulfide + H2O + ROH
   enzyme: mycoredoxin-dependent peroxiredoxin (EC 1.11.1.29)
   note: natural substrates, generic
   ids: BRENDA BR53024
46. mycoredoxin-1 + ROOH = mycoredoxin-1 disulfide + H2O + ROH
   enzyme: mycoredoxin-dependent peroxiredoxin (EC 1.11.1.29)
   note: natural substrates, generic
   ids: BRENDA BS448789
47. 2 D-ascorbate + H2O2 + 2 H+ = D-ascorbate + D-dehydroascorbate + 2 H2O
   enzyme: D-ascorbate peroxidase (EC 1.11.1.B10)
   note: natural substrates
   ids: BRENDA BR52336
48. pre-merochlorin + Cl- + H+ + H2O2 = merochlorin A + merochlorin B + 2 H2O
   enzyme: chloride peroxidase (vanadium-containing) (EC 1.11.1.B2)
   note: natural substrates
   ids: BRENDA BS440378
49. 2-chlorodimedone + chloride + H2O2 = 1,1-dimethyl-4,4-dichloro-3,5-cyclohexanedione + 2 H2O
   enzyme: chloride peroxidase (EC 1.11.1.10); bromide peroxidase (EC 1.11.1.18)
   note: natural substrates
   ids: BRENDA BS461468
50. I- + H2O2 + H+ = HOI + H2O
   enzyme: chloride peroxidase (vanadium-containing) (EC 1.11.1.B2)
   note: natural substrates
   ids: BRENDA BS413416
51. (R)-2-hydroxypropylphosphonate + H2O2 = 2-oxo-propylphosphonic acid + H2O
   enzyme: (S)-2-hydroxypropylphosphonic acid epoxidase (EC 1.11.1.23)
   note: natural substrates
   ids: BRENDA BS429107
52. mycothiol + ROOH = mycothiol disulfide + H2O + ROH
   enzyme: mycoredoxin-dependent peroxiredoxin (EC 1.11.1.29)
   note: natural substrates, generic
   ids: BRENDA BS461644
53. 2,4-dibromophenol + bromide + H2O2 = 2,4,6-tribromophenol + 2 H2O
   enzyme: bromide peroxidase (EC 1.11.1.18)
   note: natural substrates
   ids: BRENDA BS461462
54. 4-bromophenol + bromide + H2O2 = 2,4-dibromophenol + 2 H2O
   enzyme: bromide peroxidase (EC 1.11.1.18)
   note: natural substrates
   ids: BRENDA BS461482
55. thioredoxin + linoleic acid hydroperoxide = thioredoxin disulfide + H2O + linoleic acid
   enzyme: thioredoxin-dependent peroxiredoxin (EC 1.11.1.24)
   note: natural substrates
   ids: BRENDA BS448989
56. (R)-2-hydroxypropylphosphonate + NADH + H+ + O2 = 2-oxopropylphosphonic acid + NAD+ + H2O
   enzyme: (S)-2-hydroxypropylphosphonic acid epoxidase (EC 1.11.1.23)
   note: natural substrates
   ids: BRENDA BS427252
57. (S)-2-hydroxypropylphosphonic acid + 2 NADH + O2 = cis-(1R,2S)-epoxypropylphosphonic acid + 2 H2O + 2 NAD+
   enzyme: (S)-2-hydroxypropylphosphonic acid epoxidase (EC 1.11.1.23)
   note: natural substrates
   ids: BRENDA BS406978
58. RH + I- + H2O2 + H+ = RI + 2 H2O
   enzyme: iodide peroxidase (vanadium-containing) (EC 1.11.1.B6)
   note: natural substrates, generic
   ids: BRENDA BR48840
59. electron donor + H2O2 = oxidized electron donor + H2O
   enzyme: peroxidase (EC 1.11.1.7)
   note: natural substrates, generic
   ids: BRENDA BS375114
60. a hydroperoxy fatty acid + NADPH + H+ = a hydroxy fatty acid + NADP+ + H2O
   enzyme: hydroperoxy fatty acid reductase (EC 1.11.1.22)
   note: natural substrates, generic
   ids: BRENDA BR50369
61. 2 phenolic donor + H2O2 = 2 phenoxyl radical of the donor + 2 H2O
   enzyme: peroxidase (EC 1.11.1.7)
   note: natural substrates, generic
   ids: BRENDA BR49411
62. 2 R'-SH + ROOH = R'-S-S-R' + H2O + ROH
   enzyme: thioredoxin-dependent peroxiredoxin (EC 1.11.1.24)
   note: natural substrates, generic
   ids: BRENDA BR48488
63. (S)-2-hydroxypropylphosphonate + H2O2 = cis-fosfomycin + trans-fosfomycin + 2 H2O
   enzyme: (S)-2-hydroxypropylphosphonic acid epoxidase (EC 1.11.1.23)
   note: natural substrates
   ids: BRENDA BS461427
64. veratryl alcohol + H2O2 = verytryl aldehyde + 2 H2O
   enzyme: versatile peroxidase (EC 1.11.1.16)
   note: natural substrates
   ids: BRENDA BS461717
65. Br- + H2O2 = hypobromous acid + H2O
   enzyme: peroxidase (EC 1.11.1.7); chloride peroxidase (vanadium-containing) (EC 1.11.1.B2)
   note: natural substrates
   ids: BRENDA BS386388